# BUD14-GLC7 phosphatase complex
Organism: Saccharomyces cerevisiae S288C
Complex Portal accession: CPX-1705
Also called: Bud14p-Glc7p complex

Protein phosphatase complex which is important for bud site selection. Regulates microtubule dynamics at the cortex by acting as a specific activator of the dynein complex at the bud cortex. May also play a role in the regulation of transcription by the CCR4-NOT complex (CPX-1800) by phosphorylating and modifying the activity of the MSN2 transcription factor (P33748).

Gene Ontology: protein phosphatase type 1 complex (GO:0000164); cellular bud site selection (GO:0000282); protein serine/threonine phosphatase activity (GO:0004722); negative regulation of actin filament polymerization (GO:0030837); incipient cellular bud site (GO:0000131); positive regulation of transcription from RNA polymerase II promoter (GO:0045944)

Components:
manganese(2+) (CHEBI:29035), 2 copies
BUD14 (Bud site selection protein 14, UniProt P27637)
GLC7 (Serine/threonine-protein phosphatase PP1-2, UniProt P32598), 1 copy

EC: 3.1.3.16
Evidence: physical interaction evidence used in manual assertion (ECO:0000353); intact:EBI-1369026
References: PMID 16107882